MNXR149473: ent-kaur-16-en-19-oate,[reduced NADPH---hemoprotein reductase]:oxygen oxidoreductase (hydroxylating)

Reaction: [Reduced NADPH---hemoprotein reductase] (MNXM728239) + ent-kaur-16-en-19-oate (MNXM728350) + O2 (MNXM735438) = [Oxidized NADPH---hemoprotein reductase] (MNXM729103) + ent-7alpha-hydroxykaur-16-en-19-oate (MNXM731920) + H2O (WATER)
Not balanced or not checked.
EC numbers: 1.14.14.107 (ent-kaurenoic acid monooxygenase)

The same reaction in each source database:
- KEGG R06294 (ent-kaur-16-en-19-oate,[reduced NADPH---hemoprotein reductase]:oxygen oxidoreductase (hydroxylating)): Kaur-16-en-18-oic acid + [Reduced NADPH---hemoprotein reductase] + Oxygen <=> ent-7alpha-Hydroxykaur-16-en-19-oic acid + [Oxidized NADPH---hemoprotein reductase] + H2O
